Disease: Skeletal defects, genital hypoplasia, and mental retardation
KEGG disease H00969
Category: Congenital malformation

This syndrome is associated with mental retardation, craniofacial dysmorphism, disproportionate short stature, and genital hypoplasia. Skeletal dysplasia includes absence of the thumbs, hypoplasia of the radius and ulna, and additional vertebral bodies and ribs. The causative gene is ZBTB16, one of the fusion partners with retinoic acid receptor-alpha in acute promyelocytic leukemia.

Genes:
ZBTB16 (zinc finger and BTB domain containing 16)

Classification:
Human diseases in ICD-11 classification > 20 Developmental anomalies > Multiple developmental anomalies or syndromes > LD24  Syndromes with skeletal anomalies as a major feature

Cross-references:
ICD-11: LD24.Y
MeSH: C567306
OMIM: 612447

References:
Fischer S et al. Biallelic loss of function of the promyelocytic leukaemia zinc finger (PLZF) gene causes severe skeletal defects and genital hypoplasia. J Med Genet 45:731-7 (2008) doi:10.1136/jmg.2008.059451
